A KEGG ortholog group

Functional classification
- KEGG Orthology (KO) > Brite Hierarchies > Protein families: signaling and cellular processes > Secretion system
- Secretion system > Type II secretion system > General secretion pathway protein

Name of this ortholog: general secretion pathway protein A
KEGG ortholog K02450
Symbol: gspA

Genes in model organisms
- Escherichia coli K-12 MG1655: gspA

Cross-references
- COG: COG3267
- TC: 9.B.42

References
- Francetic O et al. Expression of the endogenous type II secretion pathway in Escherichia coli leads to chitinase secretion. EMBO J 19:6697-703 (2000) doi:10.1093/emboj/19.24.6697
